# Pgr
Organism: Mus musculus
Protein name: Progesterone receptor

Ligands in cell-cell communication lists:
Hmgb1 (High mobility group protein B1): listed by NicheNet v1, Yuzwa 2016; predicted
5a-Pregnane-3,20-dione: listed by MEBOCOST; metabolite nuclear receptor
5alphaP (made or released through Dhrs9): listed by CellChatDB v2; 5alphaP signalling; non-protein signaling
Hmgb2 (High mobility group protein B2): listed by NicheNet v1; predicted
Prl8a2: listed by CellTalkDB; PMID 28245452
Progesterone: listed by MEBOCOST; metabolite nuclear receptor